# TSPAN33
Organism: Homo sapiens
Identifier: Q86UF1
Protein name: Tetraspanin-33

Regulation collected from pathway and interaction resources:
ADAM10 (Disintegrin and metalloproteinase domain-containing protein 10) acts on TSPAN33 [Cellinker, IntAct; PMID 23035126, 23091066, 26686862]
PDZD11 (PDZ domain-containing protein 11) activates TSPAN33 [SIGNOR; PMID 30463011]
PLEKHA7 (Pleckstrin homology domain-containing family A member 7) activates TSPAN33 [SIGNOR; PMID 30463011]
E2F4 (Transcription factor E2F4) regulates transcription of TSPAN33 [HTRIdb; PMID 17531812]
Binding partners, no direction known: TMEM106C [HuRI, IntAct; PMID 32296183]

Intercellular roles and location: adhesion, cell adhesion, cell surface, intracellular, plasma membrane, transmembrane